An enzyme

## Reaction
* an N-(1-deoxy-D-fructos-1-yl)amine + O2 + H2O = D-glucosone + an amine + H2O2 (overall reaction)
* (1a) an N-(1-deoxy-D-fructos-1-yl)amine + O2 = a 2-[(3S,4R,5R)-3,4,5,6-tetrahydroxy-2-oxohexylidene]amine + H2O2
* (1b) a 2-[(3S,4R,5R)-3,4,5,6-tetrahydroxy-2-oxohexylidene]amine + H2O = D-glucosone + an amine (spontaneous)

## Reactions in KEGG
* N-(1-Deoxy-D-fructos-1-yl)amine + Oxygen + H2O <=> D-Glucosone + Amine + Hydrogen peroxide (R13026)
* N-(1-Deoxy-D-fructos-1-yl)amine + Oxygen <=> 2-[(3S,4R,5R)-3,4,5,6-Tetrahydroxy-2-oxohexylidene]amine + Hydrogen peroxide (R13024)
* 2-[(3S,4R,5R)-3,4,5,6-Tetrahydroxy-2-oxohexylidene]amine + H2O <=> D-Glucosone + Amine (R13025)

## Substrates
* N-(1-deoxy-D-fructos-1-yl)amine; O2; H2O; 2-[(3S,4R,5R)-3,4,5,6-tetrahydroxy-2-oxohexylidene]amine

## Products
* D-glucosone; amine; H2O2; 2-[(3S,4R,5R)-3,4,5,6-tetrahydroxy-2-oxohexylidene]amine

Name of this enzyme: fructosyl amine oxidase (glucosone-forming)
EC 1.5.3.25
Class: Oxidoreductases > Acting on the CH-NH group of donors > With oxygen as acceptor
Systematic name: N-(1-deoxy-D-fructos-1-yl)amine:oxygen 2-oxidoreductase (glucosone-forming)
Also called: amadoriase

## Comment
* Reducing sugars such as glucose react with amino groups in proteins via the spontaeous Maillard reaction, forming an unstable product that undergoes spontaneous rearrangement to a keto amine compound. These reactions are known as glycation reactions, and the stable products are known as Amadori products. This enzyme, which contains an FAD cofactor, catalyses a deglycation reaction that regenerates the amine reactant. By-products are glucosone and hydrogen peroxide. The enzymes have been reported from fungi and bacteria, but not from higher eukaryotes. Specific enzymes differ in their substrate specificity. cf. EC 1.5.3.26, fructosyl amine oxidase (fructosamine-forming).

## Orthologs
* fructosyl amine oxidase (glucosone-forming) (K25951)
* fructosyl amine oxidase (glucosone-forming) (socD, K25952)

## History
* EC 1.5.3.25 created 2022

## References
* Horiuchi T et al. Purification and properties of fructosyl-amino acid oxidase from Corynebacterium sp. 2-4-1. Agr Biol Chem Tokyo 53:103-110 (1989)
* Takahashi M et al. Molecular cloning and expression of amadoriase isoenzyme (fructosyl amine:oxygen oxidoreductase, EC 1.5.3) from Aspergillus fumigatus. J Biol Chem 272:12505-7 (1997) PMID:9139700
* Hirokawa K and Kajiyama N. Recombinant agrobacterium AgaE-like protein with fructosyl amino acid oxidase activity. Biosci Biotechnol Biochem 66:2323-9 (2002) PMID:12506967
* Wu X and Monnier VM. Enzymatic deglycation of proteins. Arch Biochem Biophys 419:16-24 (2003) PMID:14568004
* Sakaue R et al. Crystallization and preliminary crystallographic analysis of bacterial fructosyl amino acid oxidase. Acta Crystallogr Sect F Struct Biol Cryst Commun 61:196-8 (2005) PMID:16510992
